A drug

## Properties
* Component: Ginseng, Astragalus root, Japanese angelica root, Bupleurum root, Jujube, Citrus unshiu peel, Glycyrrhiza, Cimicifuga rhizome, Ginger, (Atractylodes rhizome | Atractylodes lancea rhizome)

## Efficacy
* Analeptic, Anhidrotic, Blood replenishment, Stomachic

This drug is Hochuekkito extract (JP18).
KEGG drug D06789
Also called: Hochuekkito

## Classification
* Therapeutic category of drugs in Japan > 5  Crude drugs and Chinese medicine formulations > 52  Traditional Chinese medicines > 520  Traditional Chinese medicines > 5200  Traditional Chinese medicines
* Classification of Japanese OTC drugs > Kampo preparations > 78 Kampo formulas (210 formulas)
* Risk category of Japanese OTC drugs > Second-class OTC drugs > TCM formulas > Hochuekkito extract
* Traditional Chinese Medicine in Japan > Formulas > Formulas for Qi > Formulas for replenishing Qi
* Traditional Chinese Medicine in Japan > Formulas > Other formulas > Formulas for hemorrhoid treatment
* Drugs listed in the Japanese Pharmacopoeia > Crude drugs

## Comment
* Therapeutic category: 5200
* Product: D06789<JP>

## Cross-references
* PubChem: 47208440
